Curated chemical-gene interactions, Comparative Toxicogenomics Database
Organism: Danio rerio

Effects on cell and tissue processes:
- [Acetic Acid affects dopamine metabolic process] which results in increased abundance of the compound, in Brain (PMID 37683694)
- Acetic Acid promotes the reaction [[Rotenone affects dopamine metabolic process] which results in decreased abundance of the compound], in Brain (PMID 37683694)
- [Rotenone affects dopamine metabolic process] which results in decreased abundance of the compound, in Brain (PMID 37683694)
- Rotenone inhibits the reaction [[Acetic Acid affects dopamine metabolic process] which results in increased abundance of the compound], in Brain (PMID 37683694)
- [tris(1,3-dichloro-2-propyl)phosphate affects dopamine metabolic process] which results in decreased abundance of the compound, in Brain (PMID 31731001)
- [Glyphosate affects neurotransmitter metabolic process] which results in decreased abundance of the compound, in Optic Lobe, Nonmammalian (PMID 33220538)
- [Glyphosate affects neurotransmitter metabolic process] which results in decreased abundance of the compound, in Cerebellum (PMID 33220538)
- [Glyphosate affects neurotransmitter metabolic process] which results in increased abundance of the compound, in Telencephalon (PMID 33220538)

Compound: 3,4-Dihydroxyphenylacetic Acid (MeSH D015102)
